Cytarabine
Rattus norvegicus, Comparative Toxicogenomics Database, MeSH D003561

Cytarabine results in increased expression of mRNA:
- Ccng1, Cdkn1a, Fas (PMID 14766721)
- Bax (PMID 15203180)

Cytarabine results in increased activity of protein:
- Ache, Bche (PMID 36419121)
- Chat (PMID 2900045)

Cytarabine results in increased expression of protein:
- Casp3, Tp53 (PMID 14766721)
- Cdkn1a (PMID 15203180)

Cytarabine results in decreased expression of protein:
- Calb1 (PMID 22212197)
- Cat (PMID 33225757)

Interactions in context:
- betanin inhibits the reaction [Cytarabine results in increased activity of ACHE protein] (PMID 36419121)
- thymoquinone inhibits the reaction [Cytarabine results in increased activity of ACHE protein] (PMID 36419121)
- Vitamin D inhibits the reaction [Cytarabine results in increased activity of ACHE protein] (PMID 36419121)
- betanin inhibits the reaction [Cytarabine results in increased activity of BCHE protein] (PMID 36419121)
- Thioctic Acid inhibits the reaction [Cytarabine results in decreased expression of CAT protein] (PMID 33225757)
- Cytarabine inhibits the reaction [SLC28A1 protein results in increased uptake of Uridine] (PMID 8713072)

Effects on cell and tissue processes:
- [Cytarabine affects developmental process] which affects anatomical structure morphogenesis, in Fetus (PMID 33225757)
- Cytarabine results in increased apoptotic DNA fragmentation, in Tumor Cells, Cultured (PMID 15135655)
- naringin inhibits the reaction [Cytarabine results in increased apoptotic DNA fragmentation], in Tumor Cells, Cultured (PMID 15135655)
- 2-(2-amino-3-methoxyphenyl)-4H-1-benzopyran-4-one promotes the reaction [Cytarabine results in increased apoptotic process], in Cells, Cultured, Neurons (PMID 9880587)
- Acetylcysteine inhibits the reaction [Cytarabine results in increased apoptotic process], in Cerebral Cortex, Cells, Cultured (PMID 11461962)
- Cytarabine results in increased apoptotic process, in Tumor Cells, Cultured (PMID 15135655)
- Cytarabine results in increased apoptotic process, in Cells, Cultured, Neurons (PMID 9880587)
- Cytarabine results in increased apoptotic process, in Cerebral Cortex, Cells, Cultured (PMID 11461962)
- Cytarabine results in increased apoptotic process, in Placenta, Trophoblasts (PMID 14766721)
- Cytarabine results in increased apoptotic process, in Fetus, Brain, Neuroepithelial Cells (PMID 15203180)
- Dipyridamole inhibits the reaction [Cytarabine results in increased apoptotic process], in Cerebral Cortex, Cells, Cultured (PMID 11461962)
- naringin inhibits the reaction [Cytarabine results in increased apoptotic process], in Tumor Cells, Cultured (PMID 15135655)
- Uric Acid inhibits the reaction [Cytarabine results in increased apoptotic process], in Cerebral Cortex, Cells, Cultured (PMID 11461962)
- Vitamin E inhibits the reaction [Cytarabine results in increased apoptotic process], in Cerebral Cortex, Cells, Cultured (PMID 11461962)
- Cytarabine affects cell cycle, in Brain, Tumor Cells, Cultured (PMID 6406046)
- Cytarabine results in increased cell death, in Tumor Cells, Cultured (PMID 15135655)
- Cytarabine results in increased cell death, in Brain, Tumor Cells, Cultured (PMID 6406046)
- naringin inhibits the reaction [Cytarabine results in increased cell death], in Tumor Cells, Cultured (PMID 15135655)
- Cytarabine inhibits the reaction [FGF2 protein results in increased cell population proliferation], in Neuroglia (PMID 10564345)
- Cytarabine results in decreased cell population proliferation, in Placenta, Trophoblasts (PMID 14766721)
- Cytarabine results in decreased cell population proliferation, in Fetus, Brain, Neuroepithelial Cells (PMID 15203180)
- Cytarabine results in decreased cell population proliferation, in Brain (PMID 20955318)
- Cytarabine results in decreased cell population proliferation, in Spinal Cord, Astrocytes, Cells, Cultured (PMID 21232601)
- [Cytarabine results in decreased cell population proliferation] inhibits the reaction [6-methyl-2-(phenylethynyl)pyridine inhibits the reaction [alpha-Amino-3-hydroxy-5-methyl-4-isoxazolepropionic Acid results in increased positive regulation of neuron death]], in Spinal Cord, Astrocytes, Motor Neurons, Cells, Cultured (PMID 21232601)
- [Cytarabine results in decreased cell population proliferation] which results in decreased expression of BDNF protein, in Spinal Cord, Astrocytes, Cells, Cultured (PMID 21232601)
- Cytarabine results in increased detection of oxidative stress, in Fetus (PMID 33225757)
- Cytarabine results in increased detection of oxidative stress, in Placenta (PMID 33225757)
- [Cytarabine results in increased detection of oxidative stress] which results in decreased abundance of Glutathione, in Placenta (PMID 33225757)
- [Cytarabine results in increased detection of oxidative stress] which results in decreased abundance of Glutathione, in Fetus (PMID 33225757)
- [Cytarabine results in increased detection of oxidative stress] which results in decreased expression of CAT protein, in Placenta (PMID 33225757)
- [Cytarabine results in increased detection of oxidative stress] which results in decreased expression of CAT protein, in Fetus (PMID 33225757)
- [Cytarabine results in increased detection of oxidative stress] which results in increased abundance of Malondialdehyde, in Placenta (PMID 33225757)
- [Cytarabine results in increased detection of oxidative stress] which results in increased abundance of Malondialdehyde, in Fetus (PMID 33225757)
- Thioctic Acid inhibits the reaction [[Cytarabine results in increased detection of oxidative stress] which results in decreased abundance of Glutathione], in Placenta (PMID 33225757)
- Thioctic Acid inhibits the reaction [[Cytarabine results in increased detection of oxidative stress] which results in decreased abundance of Glutathione], in Fetus (PMID 33225757)
- Thioctic Acid inhibits the reaction [[Cytarabine results in increased detection of oxidative stress] which results in decreased expression of CAT protein], in Placenta (PMID 33225757)
- Thioctic Acid inhibits the reaction [[Cytarabine results in increased detection of oxidative stress] which results in decreased expression of CAT protein], in Fetus (PMID 33225757)
- Thioctic Acid inhibits the reaction [[Cytarabine results in increased detection of oxidative stress] which results in increased abundance of Malondialdehyde], in Placenta (PMID 33225757)
- Thioctic Acid inhibits the reaction [[Cytarabine results in increased detection of oxidative stress] which results in increased abundance of Malondialdehyde], in Fetus (PMID 33225757)
- Cytarabine affects developmental process, in Fetus (PMID 33225757)
- [Cytarabine affects developmental process] which affects limb development, in Fetus, Forelimb (PMID 33225757)
- [Cytarabine affects developmental process] which affects limb development, in Fetus, Hindlimb (PMID 33225757)
- [Cytarabine affects developmental process] which results in decreased ossification, in Fetus, Clavicle (PMID 33225757)
- [Cytarabine affects developmental process] which results in decreased ossification, in Fetus, Humerus (PMID 33225757)
- [Cytarabine affects developmental process] which results in decreased ossification, in Fetus, Radius (PMID 33225757)
- [Cytarabine affects developmental process] which results in decreased ossification, in Fetus, Ulna (PMID 33225757)
- [Cytarabine affects developmental process] which results in decreased ossification, in Fetus, Femur (PMID 33225757)
- [Cytarabine affects developmental process] which results in decreased ossification, in Fetus, Fibula (PMID 33225757)
- [Cytarabine affects developmental process] which results in decreased ossification, in Fetus, Tibia (PMID 33225757)
- [Cytarabine affects developmental process] which results in decreased ossification involved in bone maturation, in Fetus, Skull (PMID 33225757)
- [Cytarabine affects developmental process] which results in decreased ossification involved in bone maturation, in Fetus, Spine (PMID 33225757)
- [Cytarabine affects developmental process] which results in decreased ossification involved in bone maturation, in Fetus, Sternum (PMID 33225757)
- [Cytarabine affects developmental process] which results in decreased ossification involved in bone maturation, in Fetus, Rib Cage (PMID 33225757)
- [Cytarabine affects developmental process] which results in decreased ossification involved in bone maturation, in Fetus, Scapula (PMID 33225757)
- [Cytarabine affects developmental process] which results in decreased ossification involved in bone maturation, in Fetus, Pelvic Bones (PMID 33225757)
- [Cytarabine affects developmental process] which results in decreased ossification involved in bone maturation, in Fetus, Forelimb (PMID 33225757)
- [Cytarabine affects developmental process] which results in decreased ossification involved in bone maturation, in Fetus, Hindlimb (PMID 33225757)
- Thioctic Acid inhibits the reaction [[Cytarabine affects developmental process] which affects limb development], in Fetus, Extremities (PMID 33225757)
- Thioctic Acid inhibits the reaction [[Cytarabine affects developmental process] which affects limb development], in Fetus, Forelimb (PMID 33225757)
- Thioctic Acid inhibits the reaction [[Cytarabine affects developmental process] which affects limb development], in Fetus, Hindlimb (PMID 33225757)
- Thioctic Acid inhibits the reaction [[Cytarabine affects developmental process] which results in decreased ossification], in Fetus, Clavicle (PMID 33225757)
- Thioctic Acid inhibits the reaction [[Cytarabine affects developmental process] which results in decreased ossification], in Fetus, Humerus (PMID 33225757)
- Thioctic Acid inhibits the reaction [[Cytarabine affects developmental process] which results in decreased ossification], in Fetus, Radius (PMID 33225757)
- Thioctic Acid inhibits the reaction [[Cytarabine affects developmental process] which results in decreased ossification], in Fetus, Ulna (PMID 33225757)
- Thioctic Acid inhibits the reaction [[Cytarabine affects developmental process] which results in decreased ossification], in Fetus, Femur (PMID 33225757)
- Thioctic Acid inhibits the reaction [[Cytarabine affects developmental process] which results in decreased ossification], in Fetus, Fibula (PMID 33225757)
- Thioctic Acid inhibits the reaction [[Cytarabine affects developmental process] which results in decreased ossification], in Fetus, Tibia (PMID 33225757)
- Thioctic Acid inhibits the reaction [[Cytarabine affects developmental process] which results in decreased ossification involved in bone maturation], in Fetus, Skull (PMID 33225757)
- Thioctic Acid inhibits the reaction [[Cytarabine affects developmental process] which results in decreased ossification involved in bone maturation], in Fetus, Spine (PMID 33225757)
- Thioctic Acid inhibits the reaction [[Cytarabine affects developmental process] which results in decreased ossification involved in bone maturation], in Fetus, Sternum (PMID 33225757)
- Thioctic Acid inhibits the reaction [[Cytarabine affects developmental process] which results in decreased ossification involved in bone maturation], in Fetus, Rib Cage (PMID 33225757)
- Thioctic Acid inhibits the reaction [[Cytarabine affects developmental process] which results in decreased ossification involved in bone maturation], in Fetus, Scapula (PMID 33225757)
- Thioctic Acid inhibits the reaction [[Cytarabine affects developmental process] which results in decreased ossification involved in bone maturation], in Fetus, Pelvic Bones (PMID 33225757)
- Thioctic Acid inhibits the reaction [[Cytarabine affects developmental process] which results in decreased ossification involved in bone maturation], in Fetus, Forelimb (PMID 33225757)
- Thioctic Acid inhibits the reaction [[Cytarabine affects developmental process] which results in decreased ossification involved in bone maturation], in Fetus, Hindlimb (PMID 33225757)
- Cytarabine affects feeding behavior (PMID 33225757)
- Betaine inhibits the reaction [Cytarabine results in increased membrane lipid catabolic process], in Brain (PMID 36419121)
- Cytarabine results in increased membrane lipid catabolic process, in Brain (PMID 36419121)
- thymoquinone inhibits the reaction [Cytarabine results in increased membrane lipid catabolic process], in Brain (PMID 36419121)
- Vitamin D inhibits the reaction [Cytarabine results in increased membrane lipid catabolic process], in Brain (PMID 36419121)
- Cytarabine results in decreased mitotic cell cycle, in Fetus, Brain, Neuroepithelial Cells (PMID 15203180)
- Cytarabine results in decreased mitotic cell cycle, in Trigeminal Nuclei (PMID 1660820)
- Betaine inhibits the reaction [Cytarabine results in increased negative regulation of mitochondrial membrane potential], in Brain (PMID 36419121)
- Cytarabine results in increased negative regulation of mitochondrial membrane potential, in Brain (PMID 36419121)
- thymoquinone inhibits the reaction [Cytarabine results in increased negative regulation of mitochondrial membrane potential], in Brain (PMID 36419121)
- Vitamin D inhibits the reaction [Cytarabine results in increased negative regulation of mitochondrial membrane potential], in Brain (PMID 36419121)
- Betaine inhibits the reaction [Cytarabine results in increased reactive oxygen species biosynthetic process], in Brain (PMID 36419121)
- Cytarabine results in increased reactive oxygen species biosynthetic process, in Brain (PMID 36419121)
- thymoquinone inhibits the reaction [Cytarabine results in increased reactive oxygen species biosynthetic process], in Brain (PMID 36419121)
- Vitamin D inhibits the reaction [Cytarabine results in increased reactive oxygen species biosynthetic process], in Brain (PMID 36419121)
